GMP biosynthesis in Heliobacterium modesticaldum (strain ATCC 51547 / Ice1)

Class: Purine metabolism

Sub-pathway: GMP from XMP (L-Gln route)
Step 1 of 1: GMP synthase [glutamine-hydrolyzing], gene guaA (Helmi_00570), UniProt B0TI09, EC 6.3.5.2
  XMP + L-glutamine + ATP + H2O = GMP + L-glutamate + AMP + diphosphate + 2 H(+) [RHEA:11680]
  Function: Catalyzes the synthesis of GMP from XMP.
  Evidence for the pathway: by sequence model
